Myocd (MGI:MGI:2137495)
GO-CAM causal activity model. Organism: Mus musculus.

Annotated activities:
- Myocd has histone acetyltransferase binding; input Kat2b [physical interaction: PMID 15601857]
- Myocd has histone deacetylase binding; input Hdac5 [physical interaction: PMID 15601857]
- Myocd acts causally upstream of or within urinary bladder development (results in development of detrusor muscle of bladder) [mutant phenotype: PMID 21357509]
- Myocd acts causally upstream of or within smooth muscle cell differentiation (occurs in stomach smooth muscle; results in acquisition of features of smooth muscle cell) [mutant phenotype: PMID 21357509]
- Myocd acts causally upstream of or within negative regulation of cardiac muscle cell apoptotic process [mutant phenotype: PMID 19850880]
- Myocd acts causally upstream of or within positive regulation of cell population proliferation [direct assay: PMID 11439182]
- Myocd acts causally upstream of or within regulation of myoblast differentiation [mutant phenotype: PMID 12640126]
- Myocd acts causally upstream of or within positive regulation of transcription by RNA polymerase II (input Lpp) [genetic interaction: PMID 18511849]
- Myocd acts causally upstream of or within positive regulation of transcription by RNA polymerase II [direct assay: PMID 16818234, PMID 17030628]
- Myocd acts causally upstream of or within obsolete positive regulation of DNA-binding transcription factor activity [direct assay: PMID 20385216]
- Myocd acts causally upstream of or within digestive tract development (results in development of large intestine smooth muscle) [mutant phenotype: PMID 21357509]
- Myocd acts causally upstream of or within muscle cell differentiation (results in acquisition of features of cardiac muscle cell) [mutant phenotype: PMID 14645532]
- Myocd acts causally upstream of or within smooth muscle cell differentiation (occurs in alveolus smooth muscle; results in acquisition of features of smooth muscle cell) [mutant phenotype: PMID 21357509]
- Myocd acts causally upstream of or within uterus development (results in development of myometrium) [mutant phenotype: PMID 21357509]
- Myocd acts causally upstream of or within positive regulation of DNA binding [genetic interaction: PMID 19342595]
- Myocd acts causally upstream of or within positive regulation of transcription by RNA polymerase II (input Myh11) [genetic interaction: PMID 19342595]
- Myocd acts causally upstream of or within regulation of transcription by RNA polymerase II (input Nppa) [direct assay: PMID 14645532]
- Myocd acts causally upstream of or within muscle cell differentiation (occurs in cardiovascular system; results in acquisition of features of smooth muscle cell) [mutant phenotype: PMID 12867591]
- Myocd acts causally upstream of or within smooth muscle cell differentiation (occurs in esophagus smooth muscle; results in acquisition of features of smooth muscle cell) [mutant phenotype: PMID 21357509]
- Myocd acts causally upstream of or within negative regulation of transcription by RNA polymerase II [genetic interaction: PMID 15601857]
- Myocd acts causally upstream of or within lung alveolus development (results in development of alveolus smooth muscle) [mutant phenotype: PMID 21357509]
- Myocd acts causally upstream of or within chromatin organization [direct assay: PMID 15601857]
- Myocd acts causally upstream of or within positive regulation of transcription by RNA polymerase II (input Mylk) [genetic interaction: PMID 19342595]
- Myocd acts causally upstream of or within positive regulation of transcription by RNA polymerase II (input Cnn1) [genetic interaction: PMID 19342595]
- Myocd acts causally upstream of or within positive regulation of DNA-templated transcription [direct assay: PMID 15798203]
- Myocd acts causally upstream of or within digestive tract development (results in development of stomach smooth muscle) [mutant phenotype: PMID 21357509]
- Myocd acts causally upstream of or within smooth muscle cell differentiation (occurs in large intestine smooth muscle; results in acquisition of features of smooth muscle cell) [mutant phenotype: PMID 21357509]
- Myocd acts causally upstream of or within vasculogenesis (occurs in cardiovascular system; results in acquisition of features of smooth muscle cell) [mutant phenotype: PMID 12867591]
- Myocd acts causally upstream of or within ductus arteriosus closure [mutant phenotype: PMID 18188448]
- Myocd acts causally upstream of or within cardiac ventricle development (results in development of ventricle cardiac muscle) [mutant phenotype: PMID 21357509]
- Myocd acts causally upstream of or within digestive tract development (results in development of esophagus smooth muscle) [mutant phenotype: PMID 21357509]
- Myocd acts causally upstream of or within ventricular cardiac muscle cell differentiation (occurs in ventricle cardiac muscle; results in acquisition of features of regular ventricular cardiac myocyte) [mutant phenotype: PMID 21357509]
- Myocd acts causally upstream of or within cellular component maintenance (occurs in cardiac muscle tissue; occurs in cardiac muscle cell) [mutant phenotype: PMID 19850880]
- Myocd acts causally upstream of or within positive regulation of transcription by RNA polymerase II (input Tagln) [genetic interaction: PMID 19342595]
- Myocd acts causally upstream of or within smooth muscle cell differentiation (occurs in myometrium; results in acquisition of features of smooth muscle cell) [mutant phenotype: PMID 21357509]
- Myocd acts causally upstream of or within smooth muscle cell differentiation (occurs in ductus arteriosus; results in acquisition of features of smooth muscle cell) [mutant phenotype: PMID 18188448]
- Myocd acts causally upstream of or within heart development [mutant phenotype: PMID 11439182]
- Myocd acts causally upstream of or within negative regulation of myotube differentiation [mutant phenotype: PMID 17940050]
- Myocd acts causally upstream of or within regulation of cell growth by extracellular stimulus [direct assay: PMID 11439182]
- Myocd acts causally upstream of or within smooth muscle cell differentiation (occurs in detrusor muscle of bladder; results in acquisition of features of smooth muscle cell) [mutant phenotype: PMID 21357509]
- Myocd has protein binding; input Mef2c [physical interaction: PMID 16818234]
- Myocd has protein binding; input Kdm3a [physical interaction: PMID 17991879]
- Myocd has protein binding; input Srf [physical interaction: PMID 17030628]
- Myocd has protein binding; input Smarca4 [physical interaction: PMID 19342595]
- Myocd has protein binding; input Tdg [physical interaction: PMID 18945672]
- Myocd has protein binding; input Msx1 [physical interaction: PMID 17030628]
- Myocd has transcription coactivator activity [sequence orthology: GO_REF:0000008]
Other statements:
- Myocd (located in nucleus (part of cardiac muscle cell; part of cardiac muscle tissue)) [direct assay: PMID 19850880]
- Myocd (located in nucleus) [direct assay: PMID 15798203]